SBML model, repository sybila/biodivine-boolean-models: Zerrouk2023 - Large scale computational modeling of the M1 synovial macrophage in rheumatoid arthritis (part 2 of 3)

Publication: PMID 38272919

Created by CaSQ 1.3.0

- HIF1_complex: level 1 if sa412 = 1 and sa411 = 1; otherwise 0
   inputs: Hif1a (activates), Hif1b (activates)
   PMID 24099156
- JAK2/TYK2_complex: level 1 if csa81 = 1; otherwise 0
   inputs: IL12RB/IL12_complex (activates)
   https://www.sinobiological.com/pathways/il12-signaling-pathway
- IL23R/IL12RB1/IL23_complex: level 1 if csa69 = 1 and sa333 = 1; otherwise 0
   inputs: IL23R/IL12RB1_complex (activates), IL23_M1 macrophage : Extracellular Space (activates)
   PMID 16622035
- IL12RB/IL12_complex: level 1 if sa96 = 1 and csa80 = 1; otherwise 0
   inputs: IL12_M1 macrophage : Extracellular Space (activates), IL12RB_complex (activates)
- STAT1/STAT2/IRF9_complex: level 1 if (csa462 = 1 or csa460 = 1) and sa290 = 1 and sa292 = 1 and sa293 = 1; otherwise 0
   inputs: STAT2 (activates), STAT1 (activates), IRF9 (activates), JAK1/TYK2_complex (activates), JAK2/TYK2_complex (activates)
   PMID 23063572
   Reference hsa04630+6773
- STAT1/STAT1_complex: level 1 if sa292 = 1; otherwise 0
   inputs: STAT1 (activates)
- SMAD2/SMAD4_complex: level 1 if sa350 = 1 and sa351 = 1; otherwise 0
   inputs: SMAD2_phosphorylated (activates), SMAD4 (activates)
   Reference hsa04350+4089
- IFNGR1/IFNGR2/IFNg_complex: level 1 if sa287 = 1 and csa64 = 1; otherwise 0
   inputs: IFNg_M1 macrophage : Extracellular Space (activates), IFNGR1/IFNGR2_complex (activates)
   Reference hsa04630+3459
- IL6/IL6R/IL6ST_complex: level 1 if sa16 = 1; otherwise 0
   inputs: IL6_M1 macrophage : Extracellular Space (activates)
- ACKR3/CXCL12_complex: level 1 if sa397 = 1; otherwise 0
   inputs: CXCL12_M1 macrophage : Extracellular Space (activates)
   PMID 18818421
- CCL2/CCR2_complex: level 1 if sa367 = 1; otherwise 0
   inputs: CCL2_M1 macrophage : Extracellular Space (activates)
   PMID 17896975
- CSF2RA/CSF2RB/CSF2_complex: level 1 if csa41 = 1 and sa226 = 1; otherwise 0
   inputs: CSF2RA/CSF2RB_complex (activates), CSF2_M1 macrophage : Extracellular Space (activates)
   br/>Reference hsa04060+1437
- p300/SP1_complex: level 1 if csa75 = 1; otherwise 0
   inputs: SMAD2/SMAD4_complex (activates)
   Reference hsa04350+6667
- NLRP3 INFLAMMASOME_complex: level 1 if sa422 = 1 and sa421 = 1 and sa423 = 1; otherwise 0
   inputs: NLRP3 (activates), Casp1 (activates), ASC (activates)
   PMID 31036962
- IFNAR1/IFNAR2/IFNa_complex: level 1 if sa273 = 1 and csa43 = 1; otherwise 0
   inputs: IFNa_M1 macrophage : Extracellular Space (activates), IFNAR1/IFNAR2_complex (activates)
   Reference hsa04151+3454
- C5a/C5aR1_complex: level 1 if sa18 = 1; otherwise 0
   inputs: c5a (activates)
- CXCR1/IL8_complex: level 1 if sa442 = 1 and sa441 = 1; otherwise 0
   inputs: IL8_M1 macrophage : Extracellular Space (activates), CXCR1 (activates)
   Reference hsa04060+3576
- CCL21/CCR7_complex: level 1 if sa2495 = 1; otherwise 0
   inputs: CCl21 (activates)
   Reference hsa04062+1236
- CXCL13/ACKR4_complex: level 1 if sa3717 = 1; otherwise 0
   inputs: CXCL13 (activates)
- IKK1/IKK2_complex: level 1 if sa2546 = 1 and sa2543 = 1; otherwise 0
   inputs: IKK1_phosphorylated (activates), IKK2_phosphorylated (activates)
- TNFSF11/TNFRSF11_complex: level 1 if sa2602 = 1; otherwise 0
   inputs: TNFSF11 (activates)
   Reference hsa04064+8792
- ITGB1/ITGA1/col4a_complex: level 1 if sa2636 = 1 and csa297 = 1 or sa3714 = 1 and csa297 = 1; otherwise 0
   inputs: col4a4 (activates), ITGB1/ITGA1_complex (activates), col4a5 (activates)
   Reference hsa04151+3688
- ACVR2A/ACVR2B/INHBA_complex: level 1 if sa334 = 1 and csa70 = 1; otherwise 0
   inputs: INHBA (activates), ACVR2A/ACVR2B_complex (activates)
   PMID 31416681
   Reference hsa04350+3624
- CXCL1/CXCR1_complex: level 1 if sa3188 = 1 and sa441 = 1; otherwise 0
   inputs: CXCL1_M1 macrophage : Extracellular Space (activates), CXCR1 (activates)
   Reference hsa04062+2919
- IFNE/IFNAR1/IFNAR2_complex: level 1 if sa3200 = 1 and csa43 = 1; otherwise 0
   inputs: IFNE (activates), IFNAR1/IFNAR2_complex (activates)
- TLR2/TLR6/biglycan_complex: level 1 if sa112 = 1 and csa14 = 1; otherwise 0
   inputs: biglycan_simple_molecule (activates), TLR2/TLR6_complex (activates)
- STAT5/CRKL_complex: level 1 if sa3360 = 1 and sa3362 = 1; otherwise 0
   inputs: CRKL_phosphorylated (activates), STAT5_phosphorylated (activates)
   PMID 9872990
- JAK1/TYK2_complex: level 1 if csa67 = 1 or csa44 = 1 or csa45 = 1 or csa378 = 1; otherwise 0
   inputs: IL23R/IL12RB1/IL23_complex (activates), IFNAR1/IFNAR2/IFNb_complex (activates), IFNAR1/IFNAR2/IFNa_complex (activates), IFNE/IFNAR1/IFNAR2_complex (activates)
   PMID 16622035
   Reference hsa04151+3716
- JAK1/JAK2_complex: level 1 if csa51 = 1; otherwise 0
   inputs: IFNGR1/IFNGR2/IFNg_complex (activates)
   PMID 26366410
- TRADD/TRAF2/RIP1_complex: level 1 if sa183 = 1 or sa22 = 1; otherwise 0
   inputs: cIAP1 (activates), TRADD (activates)
   Reference hsa04668+8717
- IL18_M1 macrophage : Extracellular Space: level 1 if sa2457 = 1; otherwise 0
   inputs: IL18_M1 macrophage : Secreted components (activates)
- p38 MAP KINASE_phosphorylated_M1 macrophage : nucleus: level 1 if sa24 = 1; otherwise 0
   inputs: p38 MAP KINASE_phosphorylated_M1 macrophage : Cytoplasm (activates)
   PMID 18006472
- NIK: level 1 if csa16 = 1 or csa4 = 1 or csa466 = 1; otherwise 0
   inputs: TRAF6/TAB1/TAB2/TAK1_complex (activates), TRADD/TRAF2/RIP1_complex (activates), TRAF2/TRAF6_complex (activates)
   PMID 9020361
   Reference hsa04064+9020
- MYD88: level 1 if csa21 = 1 or sa27 = 1 or csa6 = 1; otherwise 0
   inputs: IL1/IL1R_complex (activates), TLR5 (activates), IL18/IL18R1_complex (activates)
   PMID 12799462, PMID 15860593, PMID 24115947
   Reference hsa04062+7100 Reference hsa04620+51284 Reference hsa04620+54106
- MKK3_phosphorylated: level 1 if csa16 = 1 or csa3 = 1 or csa38 = 1 or sa189 = 1; otherwise 0
   inputs: TRAF6/TAB1/TAB2/TAK1_complex (activates), TRAF6/ECSIT/MEKK1/TAB1/TAB2/TAK1_complex (activates), TRAF2/RIP1/TRADD/TAK1/TAB1/TAB2_complex (activates), ASK1 (activates)
   PMID 11274345, PMID 31780630
   Reference hsa04620+6885
- IL15: level 1 if csa9 = 1 and sa54 = 1; otherwise 0
   inputs: RELA/NFKB1_complex_M1 macrophage : nucleus (activates), AP-1_phosphorylated (activates)
   PMID 12673201
   Reference hsa04668+3600
- IL6_M1 macrophage : Extracellular Space: level 1 if sa2447 = 1; otherwise 0
   inputs: IL6_M1 macrophage : Secreted components (activates)
- IL1B_M1 macrophage : Extracellular Space: level 1 if sa2461 = 1; otherwise 0
   inputs: IL1B_M1 macrophage : Secreted components (activates)
- TRADD: level 1 if csa39 = 1; otherwise 0
   inputs: TNF/TNFRSF1A_complex (activates)
   PMID 11821416
   Reference hsa04668+7132
- NFKBIA_phosphorylated: level 1 if (csa8 = 1 or csa26 = 1) and csa2 = 1; otherwise 0
   inputs: NFKBIA/RELA/NFKB1_complex (activates), IKK_complex (activates), IKKE/TBK1/TRAF3_complex (activates)
   PMID 16301742, PMID 12692549, PMID 27014261, PMID 17804627
   Reference hsa04620+4790
- p38 MAP KINASE_phosphorylated_M1 macrophage : Cytoplasm: level 1 if (sa12 = 1 or sa56 = 1 or csa40 = 1) and sa3837 = 0; otherwise 0
   inputs: MKK3_phosphorylated (activates), MKK6_phosphorylated (activates), C5a/C5aR1_complex (activates), DUSP1 (inhibits)
   PMID 10811125, PMID 15313431, PMID 11585703, PMID 12893778, PMID 12370187
   Reference hsa04620+5606
- TNF_M1 macrophage : Extracellular Space: level 1 if sa2456 = 1; otherwise 0
   inputs: TNF_M1 macrophage : Secreted components (activates)
- IRAK4_phosphorylated: level 1 if sa9 = 1 or csa12 = 1 or csa5 = 1 or csa20 = 1; otherwise 0
   inputs: MYD88 (activates), MYD88/TIRAP/TOLLIP_complex (activates), TLR7/TLR8/ssRNA_complex (activates), TLR9/DNA_complex (activates)
   PMID 25201411, PMID 20400509
   Reference hsa04620+4620 Reference hsa04620+54472 Reference hsa04024+5594 Reference hsa04620+51284
- TRAF6_ubiquitinated: level 1 if sa10 = 1 and csa35 = 1 and sa33 = 0; otherwise 0
   inputs: TRAF6 (activates), PP4 (inhibits), UEV1A/UBC13_complex (activates)
   PMID 29950522, PMID 18634786
- TAB2_phosphorylated: level 1 if csa33 = 1; otherwise 0
   inputs: IRAK1/IRAK4_complex (activates)
   PMID 11518704
- TPL2: level 1 if csa17 = 1 and csa8 = 1; otherwise 0
   inputs: NFKB1/TPL2_complex (activates), IKK_complex (activates)
   PMID 12667451
   Reference hsa04620+1326
- NFKB1: level 1 if csa17 = 1 and csa8 = 1; otherwise 0
   inputs: NFKB1/TPL2_complex (activates), IKK_complex (activates)
   PMID 12667451
   Reference hsa04620+1326
- MEK1_phosphorylated: level 1 if sa44 = 1 or sa129 = 1; otherwise 0
   inputs: TPL2 (activates), RAF1 (activates)
   Reference hsa04620+5604
- MEK2_phosphorylated: level 1 if sa44 = 1 or sa129 = 1; otherwise 0
   inputs: TPL2 (activates), RAF1 (activates)
   Reference hsa04620+5605 Reference hsa04151+5894
- ERK1_phosphorylated_M1 macrophage : Cytoplasm: level 1 if sa47 = 1 or sa49 = 1 or csa40 = 1 or csa88 = 1; otherwise 0
   inputs: MEK1_phosphorylated (activates), MEK2_phosphorylated (activates), C5a/C5aR1_complex (activates), GNB/GNG/GNAI3_complex (activates)
   PMID 15313431, PMID 10683440, PMID 26991409, PMID 24396730
   Reference hsa04620+5594
- AP-1: level 1 if sa408 = 1 and sa409 = 1; otherwise 0
   inputs: c-FOS_M1 macrophage : nucleus (activates), c-JUN_phosphorylated_M1 macrophage : nucleus (activates)
- AP-1_phosphorylated: level 1 if (sa2 = 1 or sa63 = 1 or sa180 = 1) and sa53 = 1; otherwise 0
   inputs: AP-1 (activates), p38 MAP KINASE_phosphorylated_M1 macrophage : nucleus (activates), JNK1_phosphorylated_M1 macrophage : nucleus (activates), ERK1_phosphorylated_M1 macrophage : nucleus (activates)
- MKK6_phosphorylated: level 1 if csa3 = 1 or csa16 = 1 or csa38 = 1 or sa189 = 1; otherwise 0
   inputs: TRAF6/ECSIT/MEKK1/TAB1/TAB2/TAK1_complex (activates), TRAF6/TAB1/TAB2/TAK1_complex (activates), TRAF2/RIP1/TRADD/TAK1/TAB1/TAB2_complex (activates), ASK1 (activates)
   PMID 31780630
   Reference hsa04620+5608
- MKK4_phosphorylated: level 1 if csa16 = 1 or csa38 = 1 or sa189 = 1 or sa42 = 1; otherwise 0
   inputs: TRAF6/TAB1/TAB2/TAK1_complex (activates), TRAF2/RIP1/TRADD/TAK1/TAB1/TAB2_complex (activates), ASK1 (activates), MEKK1 (activates)
   PMID 19351724, PMID 12456688
   Reference hsa04620+6885
- MKK7_phosphorylated: level 1 if csa3 = 1 or csa16 = 1 or csa38 = 1 or sa189 = 1; otherwise 0
   inputs: TRAF6/ECSIT/MEKK1/TAB1/TAB2/TAK1_complex (activates), TRAF6/TAB1/TAB2/TAK1_complex (activates), TRAF2/RIP1/TRADD/TAK1/TAB1/TAB2_complex (activates), ASK1 (activates)
   PMID 19351724
   Reference hsa04620+6885
- JNK1_phosphorylated_M1 macrophage : Cytoplasm: level 1 if sa60 = 1 or sa58 = 1 or sa189 = 1 or sa119 = 1; otherwise 0
   inputs: MKK7_phosphorylated (activates), MKK4_phosphorylated (activates), ASK1 (activates), Rac1 (activates)
   PMID 12893778, PMID 19671746
   Reference hsa04620+5599 Reference hsa04210+4217
- JNK1_phosphorylated_M1 macrophage : nucleus: level 1 if sa62 = 1; otherwise 0
   inputs: JNK1_phosphorylated_M1 macrophage : Cytoplasm (activates)
- TNFA_rna: level 1 if csa9 = 1 and sa54 = 1 and sa3 = 1 and sa192 = 1; otherwise 0
   inputs: RELA/NFKB1_complex_M1 macrophage : nucleus (activates), AP-1_phosphorylated (activates), MK2_phosphorylated (activates), NFAT5 (activates)
   PMID 30850014, PMID 15557189, PMID 7929820, PMID 16027109, PMID 27413250
   Reference hsa04064+7124 Reference hsa04620+7124 Reference hsa04668+K03156 Reference hsa04620+7189 Reference hsa04620+3663
- Bcl2_rna: level 1 if csa9 = 1 and csa49 = 1 and csa54 = 1 and csa405 = 1; otherwise 0
   inputs: RELA/NFKB1_complex_M1 macrophage : nucleus (activates), STAT1/STAT2/IRF9_complex (activates), STAT1/STAT1_complex (activates), STAT5/CRKL_complex (activates)
   PMID 29728695
   Reference hsa04064+596 Reference hsa04630+596
- XIAP: level 1 if csa9 = 1; otherwise 0
   inputs: RELA/NFKB1_complex_M1 macrophage : nucleus (activates)
   Reference hsa04064+331
- cFLIP: level 1 if csa9 = 1; otherwise 0
   inputs: RELA/NFKB1_complex_M1 macrophage : nucleus (activates)
   Reference hsa04064+8837
- IL12_M1 macrophage : Extracellular Space: level 1 if sa2446 = 1; otherwise 0
   inputs: IL12_M1 macrophage : Secreted components (activates)
- COX2_rna: level 1 if csa9 = 1 and sa192 = 1; otherwise 0
   inputs: RELA/NFKB1_complex_M1 macrophage : nucleus (activates), NFAT5 (activates)
   PMID 22312110
   Reference hsa04064+5743
- CXCL1_M1 macrophage : Secreted components: level 1 if csa9 = 1 and sa54 = 1; otherwise 0
   inputs: RELA/NFKB1_complex_M1 macrophage : nucleus (activates), AP-1_phosphorylated (activates)
   Reference hsa04064+2919 Reference hsa04668+2919
- CCL3: level 1 if csa9 = 1 and sa54 = 1 and sa115 = 1; otherwise 0
   inputs: RELA/NFKB1_complex_M1 macrophage : nucleus (activates), AP-1_phosphorylated (activates), IRF5_ubiquitinated (activates)
- TNFAIP3_rna: level 1 if csa9 = 1 and sa54 = 1; otherwise 0
   inputs: RELA/NFKB1_complex_M1 macrophage : nucleus (activates), AP-1_phosphorylated (activates)
   Reference hsa04064+7128 Reference hsa04668+K11859
- IRF5_ubiquitinated: level 1 if csa11 = 1; otherwise 0
   inputs: TRAF6/IRAK1/IRAK4_complex (activates)
   PMID 18824541, PMID 18824541
   Reference hsa04620+7189
- Rac1: level 1 if (csa28 = 1 or csa23 = 1) and sa3266 = 0; otherwise 0
   inputs: TLR1/TLR2/biglycan_complex (activates), TLR2/TLR6/biglycan_complex (activates), RHOA (inhibits)
   PMID 17604107
   Reference hsa04620+7096 Reference hsa04620+10333
- PI3K: level 1 if (sa119 = 1 or sa32 = 1 or csa40 = 1 or csa42 = 1 or sa297 = 1 or sa2649 = 1 or sa3313 = 1 or csa458 = 1 or sa3818 = 1 or csa462 = 1 or sa444 = 1) and sa3836 = 0; otherwise 0
   inputs: Rac1 (activates), TRAF6_ubiquitinated (activates), C5a/C5aR1_complex (activates), CSF2RA/CSF2RB/CSF2_complex (activates), HRAS (activates), PTK2 (activates), PIK3AP1_phosphorylated (activates), CD40LG/ITGB1/ITGA1_complex (activates), JAK2 (activates), JAK1/TYK2_complex (activates), Src (activates), INPP5A (inhibits)
   PMID 29729098, PMID 27014261, PMID 29710512, PMID 20173116, PMID 11289110, PMID 31547193
   Reference hsa04620+5879 Reference hsa04666+6850 Reference hsa04666+9846 Reference hsa04666+3635 Reference hsa04151+3716 Reference hsa04151+3716
- AKT1: level 1 if sa121 = 1; otherwise 0
   inputs: PI3K (activates)
   Reference hsa04620+5290
- CASP9: level 1 if sa259 = 1 and sa123 = 0 and sa88 = 0; otherwise 0
   inputs: AKT1 (inhibits), XIAP (inhibits), BAX (activates)
   Reference hsa04151+207 Reference hsa04210+331
- RAF1: level 1 if sa297 = 1 and sa123 = 0; otherwise 0
   inputs: AKT1 (inhibits), HRAS (activates)
   PMID 1437148
   Reference hsa04151+207 Reference hsa04666+5580
- TRAM1: level 1 if csa18 = 1; otherwise 0
   inputs: TLR4/Md2/CD14/fibrinogen_complex (activates)
   Reference hsa04620+7099
- TRAF3: level 1 if csa76 = 1; otherwise 0
   inputs: TRAM1/TRIF_complex (activates)
   PMID 21660053
   Reference hsa04620+148022
- IRF3_phosphorylated: level 1 if csa26 = 1 or csa8 = 1; otherwise 0
   inputs: IKKE/TBK1/TRAF3_complex (activates), IKK_complex (activates)
   Reference hsa04620+9641
- IRF7: level 1 if csa26 = 1 or csa8 = 1 or sa152 = 1; otherwise 0
   inputs: IKKE/TBK1/TRAF3_complex (activates), IKK_complex (activates), OPN (activates)
   Reference hsa04620+9641 Reference hsa04620+1147 Reference hsa04620+6696
- CXCL10: level 1 if sa139 = 1 and csa9 = 1 and sa54 = 1; otherwise 0
   inputs: IRF3_phosphorylated (activates), RELA/NFKB1_complex_M1 macrophage : nucleus (activates), AP-1_phosphorylated (activates)
   Reference hsa04620+3627 Reference hsa04668+3627
- CXCL11: level 1 if sa139 = 1; otherwise 0
   inputs: IRF3_phosphorylated (activates)
   Reference hsa04620+6373
- CXCL9: level 1 if sa139 = 1; otherwise 0
   inputs: IRF3_phosphorylated (activates)
   Reference hsa04620+4283
- CD40: level 1 if sa139 = 1; otherwise 0
   inputs: IRF3_phosphorylated (activates)
   Reference hsa04620+958
- CD80: level 1 if sa139 = 1; otherwise 0
   inputs: IRF3_phosphorylated (activates)
   Reference hsa04620+941
- CD86: level 1 if sa139 = 1; otherwise 0
   inputs: IRF3_phosphorylated (activates)
   Reference hsa04620+943
- TRIF: level 1 if csa36 = 1; otherwise 0
   inputs: TLR3/dsRNA_complex (activates)
   Reference hsa04620+7098
- ERK1_phosphorylated_M1 macrophage : nucleus: level 1 if sa52 = 1; otherwise 0
   inputs: ERK1_phosphorylated_M1 macrophage : Cytoplasm (activates)
   PMID 30857244
- cFLIP_ubiquitinated: level 1 if sa92 = 1 and sa187 = 1; otherwise 0
   inputs: cFLIP (activates), ITCH_phosphorylated (activates)
   Reference hsa04668+83737
- ITCH_phosphorylated: level 1 if sa62 = 1; otherwise 0
   inputs: JNK1_phosphorylated_M1 macrophage : Cytoplasm (activates)
   Reference hsa04668+5599
- ASK1: level 1 if csa4 = 1 or sa428 = 1; otherwise 0
   inputs: TRADD/TRAF2/RIP1_complex (activates), DAXX (activates)
   PMID 10688666
   Reference hsa04210+1616
- NFAT5: level 1 if sa52 = 1 or sa24 = 1; otherwise 0
   inputs: ERK1_phosphorylated_M1 macrophage : Cytoplasm (activates), p38 MAP KINASE_phosphorylated_M1 macrophage : Cytoplasm (activates)
   PMID 26788461
- CCL5: level 1 if sa54 = 1 and csa9 = 1 and sa115 = 1; otherwise 0
   inputs: AP-1_phosphorylated (activates), RELA/NFKB1_complex_M1 macrophage : nucleus (activates), IRF5_ubiquitinated (activates)
   Reference hsa04668+6352
- JAG1: level 1 if sa54 = 1 and csa9 = 1; otherwise 0
   inputs: AP-1_phosphorylated (activates), RELA/NFKB1_complex_M1 macrophage : nucleus (activates)
   Reference hsa04668+182
- BCL3_rna: level 1 if sa54 = 1 and csa9 = 1 and csa66 = 1; otherwise 0
   inputs: AP-1_phosphorylated (activates), RELA/NFKB1_complex_M1 macrophage : nucleus (activates), STAT3/STAT3_complex (activates)
   PMID 12673894
   Reference hsa04668+602
- MMP9: level 1 if sa54 = 1 and csa9 = 1; otherwise 0
   inputs: AP-1_phosphorylated (activates), RELA/NFKB1_complex_M1 macrophage : nucleus (activates)
   Reference hsa04668+4318
- MMP14: level 1 if sa54 = 1 and csa9 = 1; otherwise 0
   inputs: AP-1_phosphorylated (activates), RELA/NFKB1_complex_M1 macrophage : nucleus (activates)
   Reference hsa04668+4323
- Vegfc_rna: level 1 if sa54 = 1 and csa9 = 1 and sa192 = 1 and csa66 = 1 and csa89 = 1; otherwise 0
   inputs: AP-1_phosphorylated (activates), RELA/NFKB1_complex_M1 macrophage : nucleus (activates), NFAT5 (activates), STAT3/STAT3_complex (activates), HIF1_complex (activates)
   PMID 27520842, PMID 16007214, PMID 24099156
   Reference hsa04668+7424
- CSF2_M1 macrophage : Extracellular Space: level 1 if sa2455 = 1; otherwise 0
   inputs: CSF2_M1 macrophage : Secreted components (activates)
- NOS2: level 1 if sa192 = 1; otherwise 0
   inputs: NFAT5 (activates)
- NOS2_phosphorylated: level 1 if sa228 = 1 and sa123 = 1; otherwise 0
   inputs: NOS2 (activates), AKT1 (activates)
- BCL2_M1 macrophage :Mitochondria membrane: level 1 if sa83 = 1; otherwise 0
   inputs: Bcl2_rna (activates)
- BCL2_M1 macrophage :Mitochondria membrane_active: level 1 if sa231 = 1 and sa233 = 0 and sa286 = 0; otherwise 0
   inputs: BCL2_M1 macrophage :Mitochondria membrane (activates), BAD (inhibits), Bim (inhibits)
   Reference hsa04151+572 Reference hsa04151+6256 Reference hsa04210+10018
- FADD: level 1 if csa12 = 1 or csa91 = 1; otherwise 0
   inputs: MYD88/TIRAP/TOLLIP_complex (activates), FASL/FAS_complex (activates)
   Reference hsa04620+4615 Reference hsa04210+355
- CASP8: level 1 if sa235 = 1 and sa92 = 0; otherwise 0
   inputs: FADD (activates), cFLIP (inhibits)
   Reference hsa04620+8772
- CASP3: level 1 if sa237 = 1; otherwise 0
   inputs: CASP8 (activates)
   Reference hsa04620+841 Reference hsa04210+331
- CASP7: level 1 if sa237 = 1; otherwise 0
   inputs: CASP8 (activates)
   Reference hsa04620+841 Reference hsa04210+331
- TRAF1_rna: level 1 if csa9 = 1 and sa192 = 1; otherwise 0
   inputs: RELA/NFKB1_complex_M1 macrophage : nucleus (activates), NFAT5 (activates)
   PMID 22312110
   Reference hsa04064+7185
- CCL4: level 1 if csa9 = 1; otherwise 0
   inputs: RELA/NFKB1_complex_M1 macrophage : nucleus (activates)
   Reference hsa04064+6351
- MMP3: level 1 if sa54 = 1 and csa9 = 1; otherwise 0
   inputs: AP-1_phosphorylated (activates), RELA/NFKB1_complex_M1 macrophage : nucleus (activates)
   Reference hsa04668+4314
- CCL20: level 1 if csa9 = 1 and sa54 = 1; otherwise 0
   inputs: RELA/NFKB1_complex_M1 macrophage : nucleus (activates), AP-1_phosphorylated (activates)
   Reference hsa04668+6364
- BAX: level 1 if sa232 = 0 and sa282 = 0; otherwise 0
   inputs: BCL2_M1 macrophage :Mitochondria membrane_active (inhibits), BCL2L1_M1 macrophage :Mitochondria_active (inhibits)
   Reference hsa04210+581
- apoptosis_M1_macrophage_phenotype: level 1 if (sa237 = 1 or sa239 = 1 or sa241 = 1 or sa280 = 1 or sa286 = 1 or sa2456 = 1 or sa2451 = 1 or csa90 = 1 or csa73 = 1) and sa285 = 0 and sa300 = 0 and sa232 = 0 and sa282 = 0; otherwise 0
   inputs: CASP8 (activates), CASP3 (activates), CASP7 (activates), p53_phosphorylated (activates), Mcl1_rna (inhibits), Bim (activates), TNF_M1 macrophage : Secreted components (activates), p21_rna (inhibits), FASL_M1 macrophage : Secreted components (activates), BCL2_M1 macrophage :Mitochondria membrane_active (inhibits), BCL2L1_M1 macrophage :Mitochondria_active (inhibits), NLRP3 INFLAMMASOME_complex (activates), p300/SP1_complex (activates)